Improvement of antioxidant properties of jujube puree by biotransformation of polyphenols via Streptococcus thermophilus fermentation
Improvement of antioxidant properties of jujube puree by biotransformation of polyphenols via Streptococcus thermophilus fermentation. Jing Li, et al. Food Chem X. 2022 Mar 30;13:100214. PMC9039917, F3

Kyoto Encyclopedia of Genes and Genomes metabolic pathways of specific metabolized phenols in fermented jujube puree. A: Tyrosine pathway. B: Phenylalanine pathway. Blue indicates differential phenolic compounds. (For interpretation of the references to colour in this figure legend, the reader is referred to the web version of this article.)
